# PARP10
Type: protein
Organism: Homo sapiens
Identifier: Q53GL7
Protein name: Protein mono-ADP-ribosyltransferase PARP10

Curated causal relations that act on it:
CyclinE/CDK2 (complex: CCNE2, CDK2) up-regulates the activity of PARP10 by phosphorylation at Thr101 (QGLPPGTtPQRLEQH).
  Evidence (PMID 16455663; in vitro): The PARP activity of PARP10 depends on phosphorylation by CDK2-cyclin E in vitro. CDK-phosphorylated PARP10 is absent in growth-arrested cells. These results suggest that PARP10 functions in cell proliferation and may serve as a marker for proliferating cells.our results suggest that nucleolar PARP10 acquires CDK2-cyclin E-dependent phosphorylation at the Thr-101 residue.

PLK1 (Serine/threonine-protein kinase PLK1) up-regulates the activity of PARP10 by phosphorylation at Thr601 (EVRELLAtLEGLDLD).
  Evidence (PMID 32060423; Mus musculus, hepatoma cell line): PLK1, an important regulator for cell mitosis, directly interacts with and phosphorylates PARP10 at T601. PARP10 phosphorylation at T601 significantly decreases its binding to NEMO and disrupts its inhibition to NEMO ubiquitination, thereby enhancing the transcription activity of NF-κB toward multiple target genes and promoting HCC development.